Organism: Homo sapiens
Source: UniProt keyword, keyword

Members (10515):
PYCARD, PYCR1, PYCR3, PYGL, PYGM, PYGO1, PYHIN1, PYM1, PYROXD1, PYY, PZP, Q8N2B8, QARS1, QDPR, QKI, QPCT, QPCTL, QRICH2, QRSL1, QSER1, QSOX1, QTRT1, QTRT2, R3HCC1, R3HCC1L, R3HDM1, R3HDM2, RAB11A, RAB11B, RAB11FIP1, RAB11FIP2, RAB11FIP3, RAB11FIP4, RAB15, RAB17, RAB18, RAB19, RAB1A, RAB26, RAB27A, RAB28, RAB29, RAB2A, RAB2B, RAB30, RAB34, RAB35, RAB36, RAB37, RAB3GAP1
RAB3GAP2, RAB3IL1, RAB3IP, RAB40C, RAB41, RAB42, RAB43, RAB4B, RAB5A, RAB5B, RAB5C, RAB5IF, RAB6A, RAB6B, RAB8A, RABEP1, RABEP2, RABEPK, RABGAP1, RABGAP1L, RABGEF1, RABL2A, RABL2B, RABL6, RAC1, RAD1, RAD17, RAD21L1, RAD23A, RAD23B, RAD50, RAD51, RAD51AP1, RAD51B, RAD51C, RAD51D, RAD52, RAD54B, RAD9B, RADIL, RADX, RAET1E, RAET1G, RAF1, RAG1, RAI1, RAI14, RAI2, RALB, RALGAPA1
RALGAPA2, RALGAPB, RALGDS, RALGPS1, RALGPS2, RALY, RALYL, RAMP2, RANBP1, RANBP10, RANBP17, RANBP3, RANBP3L, RANBP9, RANGRF, RAP1B, RAP1GAP, RAP1GAP2, RAP1GDS1, RAPGEF1, RAPGEF2, RAPGEF3, RAPGEF4, RAPGEF5, RAPGEF6, RAPGEFL1, RAPH1, RAPSN, RARA, RARB, RARG, RARRES1, RASA1, RASA2, RASA3, RASA4, RASAL1, RASAL2, RASAL3, RASD1, RASEF, RASGEF1A, RASGEF1B, RASGEF1C, RASGRF1, RASGRP1, RASGRP2, RASGRP3, RASGRP4, RASL10A
RASL12, RASSF1, RASSF2, RASSF3, RASSF4, RASSF5, RASSF6, RASSF7, RASSF8, RAVER1, RAVER2, RAX, RB1CC1, RBAK, RBBP4, RBBP5, RBBP6, RBBP7, RBBP8, RBBP9, RBCK1, RBFA, RBFOX1, RBFOX2, RBFOX3, RBIS, RBKS, RBL1, RBL2, RBM10, RBM11, RBM14, RBM15, RBM15B, RBM22, RBM23, RBM24, RBM25, RBM26, RBM28, RBM33, RBM34, RBM38, RBM39, RBM4, RBM41, RBM42, RBM45, RBM46, RBM47
RBM48, RBM5, RBM6, RBM8A, RBMS1, RBMS3, RBMX, RBMY1A1, RBMY1D, RBMY1F, RBP1, RBPJ, RBPJL, RBPMS, RBPMS2, RBSN, RC3H1, RC3H2, RCAN1, RCAN2, RCAN3, RCBTB1, RCBTB2, RCC1, RCC1L, RCHY1, RCL1, RCN1, RCN2, RCOR3, RCSD1, RDH11, RDH13, RDM1, RDX, REC8, RECQL5, REDIC1, REEP1, REEP2, REEP3, REEP4, REEP5, REEP6, REG3G, REG4, REL, RELA, RELCH, RELN
REM2, REN, RENBP, REPIN1, REPS1, REPS2, RERE, RERG, RESP18, REST, RET, RETN, RETREG1, RETREG3, RETSAT, REV1, REV3L, REX1BD, REXO4, REXO5, RFC1, RFC2, RFC3, RFC4, RFC5, RFESD, RFFL, RFLNA, RFPL2, RFPL3, RFX2, RFX3, RFX4, RFX5, RFX7, RFX8, RFXANK, RGCC, RGL1, RGL2, RGL3, RGL4, RGMA, RGN, RGPD4, RGPD6, RGR, RGS1, RGS10, RGS11
RGS12, RGS14, RGS20, RGS22, RGS3, RGS4, RGS5, RGS6, RGS7, RGS8, RGS9, RGSL1, RHAG, RHBDD1, RHBDD2, RHBDF2, RHBDL1, RHBDL2, RHBDL3, RHBG, RHCE, RHD, RHEBL1, RHNO1, RHOBTB2, RHOF, RHOJ, RHOT1, RHOT2, RHOU, RHPN2, RIBC1, RIC1, RIC3, RIC8A, RIC8B, RICTOR, RIF1, RIGI, RILP, RILPL1, RIMBP2, RIMKLB, RIMS1, RIMS2, RIMS3, RIMS4, RIN1, RIN2, RIN3
RING1, RINL, RIOK2, RIOK3, RIOX1, RIOX2, RIPK1, RIPK2, RIPK3, RIPK4, RIPOR1, RIPOR2, RIPOR3, RIPPLY1, RIPPLY2, RIPPLY3, RIT1, RIT2, RITA1, RLIG1, RLIM, RLN1, RLN2, RMDN1, RMDN2, RMDN3, RMI2, RMND1, RMND5A, RMND5B, RNASE10, RNASE9, RNASEH2B, RNASEK, RNASEL, RNASET2, RNF10, RNF111, RNF112, RNF114, RNF121, RNF123, RNF128, RNF13, RNF130, RNF135, RNF138, RNF14, RNF141, RNF144B
RNF145, RNF146, RNF150, RNF157, RNF166, RNF167, RNF17, RNF170, RNF175, RNF180, RNF185, RNF19A, RNF19B, RNF2, RNF207, RNF212, RNF213, RNF214, RNF216, RNF217, RNF220, RNF24, RNF31, RNF32, RNF34, RNF38, RNF39, RNF4, RNF40, RNF41, RNF43, RNF44, RNF6, RNF7, RNF8, RNFT1, RNFT2, RNGTT, RNLS, RNMT, RNPC3, RNPS1, RO60, ROBO1, ROBO2, ROBO3, ROBO4, ROMO1, ROPN1, ROPN1B
ROR1, RORA, RP1L1, RPA2, RPAIN, RPAP1, RPAP2, RPAP3, RPE, RPGR, RPGRIP1, RPGRIP1L, RPH3A, RPH3AL, RPL11, RPL12, RPL13, RPL15, RPL17, RPL18, RPL28, RPL31, RPL7L1, RPLP0, RPLP1, RPN2, RPP21, RPP30, RPP40, RPRD1A, RPRD2, RPS20, RPS24, RPS29, RPS3, RPS6KA1, RPS6KA2, RPS6KA4, RPS6KA5, RPS6KA6, RPS6KB1, RPS6KB2, RPS6KC1, RPS6KL1, RPTOR, RPUSD2, RPUSD3, RPUSD4, RRAGB, RRAGD
RRAS2, RRBP1, RREB1, RRM2, RRM2B, RRN3, RRP12, RRP1B, RRP36, RSAD1, RSBN1, RSBN1L, RSF1, RSKR, RSL1D1, RSPH1, RSPH10B2, RSPH3, RSPH4A, RSPH9, RSPO1, RSPO2, RSPO3, RSPO4, RSPRY1, RSRC1, RSRC2, RSRP1, RSU1, RTBDN, RTCA, RTEL1, RTKN, RTKN2, RTN1, RTN2, RTN3, RTN4, RTN4IP1, RTN4RL2, RTTN, RUBCN, RUBCNL, RUFY1, RUFY2, RUFY3, RUFY4, RUNDC1, RUNDC3A, RUNDC3B
RUNX1, RUNX1T1, RUNX2, RUNX3, RUSC1, RUSC1-AS1, RUSF1, RUVBL1, RUVBL2, RWDD1, RWDD2A, RWDD3, RWDD4, RXFP1, RXFP2, RXRA, RXRB, RYK, RYR1, RYR2, RYR3, S100A5, S100PBP, S1PR5, SAA2, SAC3D1, SACM1L, SACS, SAE1, SAFB, SAFB2, SALL1, SALL2, SALL3, SALL4, SAMD11, SAMD13, SAMD14, SAMD15, SAMD3, SAMD4A, SAMD8, SAMD9L, SAMHD1, SAMSN1, SANBR, SAP130, SAP30BP, SAP30L, SAPCD1
SAR1A, SARAF, SARDH, SARG, SARM1, SARS2, SART1, SART3, SATB1, SATB2, SATL1, SAXO2, SAXO4, SAYSD1, SBF1, SBF2, SBNO1, SBNO2, SBSN, SCAF11, SCAF4, SCAF8, SCAI, SCAMP1, SCAMP3, SCAMP4, SCAMP5, SCAND2P, SCAP, SCAPER, SCARA3, SCARA5, SCARB1, SCARB2, SCARF1, SCARF2, SCART1, SCD5, SCEL, SCFD1, SCFD2, SCG3, SCG5, SCGB2A2, SCHIP1, SCIMP, SCIN, SCLT1, SCLY, SCMH1
SCML1, SCML2, SCML4, SCN11A, SCN1A, SCN1B, SCN2A, SCN3A, SCN4B, SCN5A, SCN8A, SCN9A, SCNM1, SCNN1A, SCNN1B, SCNN1D, SCOC, SCP2, SCPEP1, SCRIB, SCRN1, SCRN2, SCRN3, SCUBE2, SCUBE3, SCYL1, SCYL3, SDAD1, SDC4, SDCBP, SDCBP2, SDCCAG8, SDE2, SDF4, SDHA, SDHC, SDHD, SDK1, SDK2, SDR16C5, SDR39U1, SEC11A, SEC13, SEC14L1, SEC14L2, SEC14L3, SEC14L4, SEC16A, SEC16B, SEC22C
SEC23A, SEC23IP, SEC24A, SEC24B, SEC24C, SEC24D, SEC31A, SEC31B, SEC61A1, SEC61A2, SECISBP2, SECISBP2L, SEH1L, SEL1L, SEL1L2, SEL1L3, SELENBP1, SELENOF, SELENON, SELPLG, SEMA3B, SEMA3C, SEMA3E, SEMA3F, SEMA4A, SEMA4B, SEMA4D, SEMA4F, SEMA4G, SEMA5B, SEMA6A, SEMA6B, SEMA6C, SEMA6D, SEMA7A, SEMG1, SENP1, SENP2, SENP5, SENP6, SENP7, SEPHS1, SEPSECS, SEPTIN1, SEPTIN10, SEPTIN11, SEPTIN12, SEPTIN2, SEPTIN3, SEPTIN4
SEPTIN5, SEPTIN6, SEPTIN7, SEPTIN8, SEPTIN9, SERAC1, SERBP1, SERF1A, SERF2, SERGEF, SERHL2, SERINC2, SERINC3, SERINC4, SERINC5, SERPINA1, SERPINA3, SERPINA9, SERPINB1, SERPINB11, SERPINB12, SERPINB13, SERPINB3, SERPINB5, SERPINB7, SERPINB8, SERPIND1, SERPINE1, SERPINE2, SERPINE3, SERPINF2, SERPING1, SERTAD4-AS1, SESN1, SESN3, SET, SETBP1, SETD1B, SETD2, SETD3, SETD4, SETD5, SETD6, SETD9, SETDB1, SETDB2, SETMAR, SETX, SEZ6, SEZ6L
SEZ6L2, SF1, SF3A1, SF3B1, SF3B3, SFI1, SFMBT1, SFN, SFPQ, SFR1, SFSWAP, SFTPA1, SFTPC, SFXN4, SGCA, SGCB, SGCD, SGCE, SGCZ, SGIP1, SGK1, SGK2, SGK3, SGMS1, SGO1, SGO2, SGPP2, SGSM1, SGSM2, SGSM3, SH2B1, SH2B2, SH2D1A, SH2D1B, SH2D2A, SH2D3A, SH2D3C, SH2D4A, SH2D4B, SH2D5, SH2D6, SH3BGR, SH3BP1, SH3BP2, SH3BP4, SH3BP5, SH3BP5L, SH3D19, SH3D21, SH3GL1
SH3GL3, SH3GLB1, SH3GLB2, SH3KBP1, SH3PXD2A, SH3RF1, SH3RF2, SH3TC2, SH3YL1, SHANK1, SHANK2, SHARPIN, SHB, SHBG, SHC1, SHC3, SHC4, SHCBP1L, SHF, SHFL, SHISA5, SHISA6, SHISA8, SHISA9, SHISAL2A, SHKBP1, SHLD1, SHLD2, SHMT1, SHMT2, SHOC1, SHOC2, SHOX, SHOX2, SHPRH, SHQ1, SHROOM1, SHROOM3, SHROOM4, SHTN1, SIAE, SIAH1, SIDT1, SIDT2, SIGIRR, SIGLEC1, SIGLEC10, SIGLEC11, SIGLEC12, SIGLEC15
SIGLEC6, SIGLEC7, SIGLEC8, SIGLEC9, SIGMAR1, SIK3, SIKE1, SIM2, SIMC1, SIN3B, SINHCAF, SIPA1L1, SIPA1L2, SIRPA, SIRPB1, SIRPB2, SIRPG, SIRT1, SIRT2, SIRT3, SIRT5, SIRT6, SIRT7, SIVA1, SKA1, SKA2, SKA3, SKAP1, SKIL, SKOR1, SKOR2, SKP1, SKP2, SLA, SLA2, SLAIN1, SLAMF1, SLAMF6, SLAMF7, SLAMF8, SLAMF9, SLBP, SLC10A3, SLC10A7, SLC11A1, SLC11A2, SLC12A1, SLC12A2, SLC12A3, SLC12A4
SLC12A5, SLC12A6, SLC12A7, SLC12A8, SLC12A9, SLC13A2, SLC13A3, SLC13A5, SLC14A1, SLC14A2, SLC15A2, SLC15A4, SLC16A1, SLC16A14, SLC16A4, SLC16A5, SLC17A1, SLC17A2, SLC17A3, SLC17A4, SLC17A5, SLC17A7, SLC17A8, SLC17A9, SLC18A1, SLC18A2, SLC19A1, SLC19A2, SLC19A4P, SLC1A2, SLC1A3, SLC1A4, SLC1A5, SLC1A6, SLC1A7, SLC22A1, SLC22A10, SLC22A11, SLC22A12, SLC22A13, SLC22A15, SLC22A16, SLC22A17, SLC22A2, SLC22A20P, SLC22A23, SLC22A24, SLC22A31, SLC22A5, SLC22A6
SLC22A7, SLC22A8, SLC22A9, SLC23A1, SLC23A2, SLC23A3, SLC24A1, SLC24A2, SLC24A4, SLC24A5, SLC25A10, SLC25A11, SLC25A12, SLC25A13, SLC25A14, SLC25A19, SLC25A21, SLC25A23, SLC25A24, SLC25A25, SLC25A26, SLC25A27, SLC25A28, SLC25A29, SLC25A3, SLC25A30, SLC25A35, SLC25A36, SLC25A37, SLC25A39, SLC25A41, SLC25A43, SLC25A45, SLC25A46, SLC25A47, SLC25A48, SLC26A1, SLC26A10P, SLC26A4, SLC26A5, SLC26A6, SLC26A7, SLC26A8, SLC26A9, SLC27A1, SLC27A2, SLC27A3, SLC27A4, SLC27A5, SLC28A1
SLC28A3, SLC29A1, SLC29A2, SLC29A3, SLC29A4, SLC2A11, SLC2A14, SLC2A2, SLC2A4, SLC2A4RG, SLC2A5, SLC2A6, SLC2A9, SLC30A10, SLC30A2, SLC30A5, SLC30A6, SLC30A8, SLC34A1, SLC34A2, SLC35A1, SLC35A2, SLC35A3, SLC35B1, SLC35B2, SLC35B3, SLC35B4, SLC35C1, SLC35C2, SLC35D1, SLC35D2, SLC35E1, SLC35E2A, SLC35E4, SLC35F1, SLC35F2, SLC35F3, SLC35F4, SLC35F5, SLC35G1, SLC36A1, SLC36A2, SLC36A3, SLC36A4, SLC37A2, SLC37A3, SLC37A4, SLC38A10, SLC38A11, SLC38A2
SLC38A5, SLC38A6, SLC38A7, SLC38A9, SLC39A1, SLC39A10, SLC39A11, SLC39A12, SLC39A13, SLC39A14, SLC39A2, SLC39A3, SLC39A4, SLC39A6, SLC39A8, SLC39A9, SLC3A1, SLC3A2, SLC41A3, SLC43A1, SLC43A2, SLC43A3, SLC44A1, SLC44A2, SLC44A3, SLC44A4, SLC44A5, SLC45A2, SLC45A4, SLC46A1, SLC46A3, SLC47A1, SLC47A2, SLC48A1, SLC49A3, SLC49A4, SLC4A1, SLC4A10, SLC4A11, SLC4A2, SLC4A3, SLC4A4, SLC4A5, SLC4A7, SLC4A8, SLC4A9, SLC50A1, SLC52A1, SLC52A3, SLC5A1
SLC5A10, SLC5A11, SLC5A12, SLC5A2, SLC5A9, SLC66A1, SLC66A1LP, SLC66A2, SLC66A3, SLC67A1-AS, SLC6A11, SLC6A13, SLC6A15, SLC6A16, SLC6A2, SLC6A20, SLC6A4, SLC6A5, SLC6A6, SLC6A8, SLC6A9, SLC7A13, SLC7A2, SLC7A5P2, SLC7A8, SLC8A1, SLC8A3, SLC8B1, SLC9A1, SLC9A3, SLC9A6, SLC9A8, SLC9B1, SLC9B2, SLC9C1, SLCO1A2, SLCO1B3, SLCO1B3-SLCO1B7, SLCO1B7, SLCO1C1, SLCO2B1, SLCO3A1, SLCO4A1, SLCO5A1, SLCO6A1, SLF1, SLF2, SLFN12L, SLFN13, SLFN14
SLFN5, SLFNL1, SLIRP, SLIRP-OT1, SLIT1, SLIT2, SLIT3, SLITRK2, SLITRK5, SLK, SLMAP, SLTM, SLX1B, SLX4, SLX9, SMAD1, SMAD2, SMAD3, SMAD6, SMAD7, SMAD9, SMAP1, SMAP2, SMARCA1, SMARCA2, SMARCA4, SMARCAD1, SMARCB1, SMARCC2, SMARCD1, SMARCD2, SMARCD3, SMARCE1, SMC1B, SMC2, SMC4, SMC6, SMCHD1, SMCR8, SMG1, SMG6, SMG7, SMG8, SMG9, SMIM20, SMIM22, SMIM26, SMIM29, SMN1, SMOC1
SMOC2, SMOX, SMPD1, SMPD3, SMPD4, SMPDL3A, SMPDL3B, SMS, SMTN, SMTNL2, SMU1, SMUG1, SMURF1, SMYD2, SMYD3, SNAP23, SNAP25, SNAP47, SNAP91, SNAPC5, SNCA, SNCAIP, SNED1, SNF8, SNPH, SNRK, SNRNP200, SNRNP35, SNRNP40, SNRNP48, SNRNP70, SNRPB, SNRPD2, SNRPD3, SNRPN, SNTA1, SNTB1, SNTB2, SNTG1, SNTG2, SNX1, SNX10, SNX11, SNX12, SNX13, SNX14, SNX15, SNX16, SNX17, SNX18
SNX19, SNX2, SNX20, SNX21, SNX22, SNX24, SNX25, SNX27, SNX29, SNX3, SNX31, SNX32, SNX4, SNX5, SNX6, SNX7, SOAT1, SOAT2, SOCS7, SOD2, SOHLH1, SOHLH2, SON, SORBS1, SORBS2, SORBS3, SORCS1, SORD, SORT1, SOS1, SOS2, SOST, SOSTDC1, SOX10, SOX15, SOX30, SOX5, SOX6, SOX7, SP1, SP100, SP110, SP140, SP140L, SP2, SP3, SP7, SP8, SPACA3, SPACA6
SPACA9, SPAG1, SPAG11A, SPAG11B, SPAG16, SPAG6, SPAG8, SPAG9, SPAM1, SPARCL1, SPAST, SPATA1, SPATA13, SPATA18, SPATA20, SPATA21, SPATA22, SPATA24, SPATA2L, SPATA31C1, SPATA31G1, SPATA31J1, SPATA33, SPATA6, SPATA6L, SPATA7, SPATA8, SPATA9, SPATC1, SPATC1L, SPATS1, SPATS2L, SPC24, SPDEF, SPDL1, SPDYA, SPDYE2, SPDYE2B, SPDYE3, SPECC1, SPECC1L, SPEF1, SPEF2, SPEG, SPG11, SPG21, SPG7, SPHK1, SPHK2, SPHKAP
SPI1, SPIB, SPIDR, SPIN3, SPINK13, SPINK5, SPINT1, SPINT2, SPIRE1, SPIRE2, SPMAP2, SPMIP3, SPMIP5, SPMIP6, SPMIP8, SPNS1, SPNS3, SPO11, SPOCD1, SPOCK2, SPOCK3, SPP1, SPPL2B, SPPL3, SPRED2, SPRED3, SPRTN, SPRY4, SPRYD7, SPSB2, SPTA1, SPTAN1, SPTB, SPTBN1, SPTBN2, SPTBN4, SPTLC1, SPTLC3, SPTY2D1, SQSTM1, SRBD1, SRC, SRCAP, SRCIN1, SREBF1, SREBF2, SREK1, SRGAP1, SRGAP3, SRI
SRL, SRP19, SRP54, SRP68, SRP72, SRP9, SRPK1, SRPK2, SRPK3, SRPRA, SRPX, SRRM1, SRRM2, SRRT, SRSF1, SRSF10, SRSF11, SRSF2, SRSF3, SRSF5, SRSF6, SRSF7, SRSF8, SS18, SS18L1, SSBP2, SSBP3, SSBP4, SSC4D, SSC5D, SSH1, SSH2, SSH3, SSPN, SSPOP, SSR1, SSR3, SSTR2, SSU72, SSUH2, SSX2, SSX2IP, SSX3, SSX4, SSX5, ST3GAL3, ST3GAL4, ST3GAL5, ST3GAL6, ST6GAL1
ST6GAL2, ST6GALNAC3, ST6GALNAC6, ST7, ST7L, ST8SIA1, ST8SIA4, ST8SIA5, STAB1, STAC2, STAC3, STAG1, STAG2, STAG3, STAG3L2, STAG3L3, STAM, STAM2, STAMBP, STAMBPL1, STAP2, STARD13, STARD3, STARD4, STARD5, STARD8, STARD9, STAT1, STAT2, STAT3, STAT5A, STAT6, STATH, STAU1, STAU2, STC1, STEAP1B, STEAP2, STEAP3, STEAP4, STEEP1, STIL, STIM1, STIM2, STIP1, STK11, STK24, STK25, STK26, STK3
STK31, STK32A, STK32B, STK32C, STK33, STK36, STK38L, STK39, STK4, STK40, STKLD1, STMN1, STMN2, STMN3, STMN4, STOM, STOML1, STOML2, STOML3, STON1, STON2, STOX1, STOX2, STPG1, STPG3, STPG4, STRA6, STRADA, STRADB, STRAP, STRBP, STRIP1, STRIP2, STRN, STRN3, STRN4, STT3A, STUB1, STX10, STX16, STX1A, STX1B, STX2, STX3, STX4, STX5, STX6, STX7, STXBP1, STXBP2
STXBP4, STXBP5, STXBP5L, STXBP6, STYXL1, SUCLA2, SUCLG2, SUCO, SUFU, SUGCT, SUGP1, SUGP2, SUGT1, SULF2, SULT1A1, SULT1A3, SULT1C2, SULT1C3, SULT1C4, SULT2B1, SULT4A1, SULT6B1, SUMF1, SUMF2, SUMO1, SUMO2, SUMO3, SUN1, SUN2, SUN3, SUPT20H, SUPT3H, SUPT5H, SUPT6H, SUPT7L, SURF1, SURF4, SUSD1, SUSD3, SUSD4, SUV39H1, SUV39H2, SV2A, SV2B, SVEP1, SVIL, SVOPL, SYBU, SYCE1, SYCP2L
SYDE1, SYDE2, SYF2, SYK, SYMPK, SYN1, SYN2, SYNC, SYNCRIP, SYNE1, SYNE2, SYNE3, SYNE4, SYNGAP1, SYNGR1, SYNGR2, SYNJ1, SYNJ2, SYNM, SYNPO, SYNPO2, SYNPO2L, SYNPR, SYNRG, SYP, SYPL1, SYPL2, SYS1, SYT14, SYT15, SYT16, SYT4, SYT5, SYT6, SYT7, SYT8, SYTL1, SYTL2, SYTL3, SYTL4, SYTL5, SYVN1, SZRD1, SZT2, TAAR2, TAB1, TAB2, TAB3, TAC1, TAC3
TAC4, TACC1, TACC2, TACR1, TADA2A, TADA2B, TADA3, TAF1, TAF11, TAF15, TAF1A, TAF1B, TAF1C, TAF4B, TAF5, TAF5L, TAF6, TAF7L, TAF8, TAFA2, TAFA3, TAFA5, TAFAZZIN, TAGAP, TAGLN2, TAL1, TAMALIN, TAMM41, TANC1, TANC2, TANGO2, TANK, TAOK1, TAOK2, TAP2, TAPBP, TAPBPL, TAPT1, TARDBP, TARM1, TARS1, TARS2, TARS3, TAS1R1, TASOR, TASOR2, TASP1, TATDN1, TATDN3, TAX1BP1
TBATA, TBC1D1, TBC1D10A, TBC1D10B, TBC1D10C, TBC1D13, TBC1D14, TBC1D15, TBC1D16, TBC1D17, TBC1D19, TBC1D2, TBC1D20, TBC1D21, TBC1D22A, TBC1D23, TBC1D24, TBC1D25, TBC1D26, TBC1D2B, TBC1D3, TBC1D30, TBC1D31, TBC1D32, TBC1D4, TBC1D5, TBC1D7, TBC1D8, TBC1D8B, TBC1D9B, TBCA, TBCB, TBCCD1, TBCD, TBCE, TBCK, TBKBP1, TBL1X, TBP, TBR1, TBRG1, TBRG4, TBX1, TBX15, TBX22, TBX3, TBX4, TBX5, TBX6, TBXA2R
TBXAS1, TBXT, TC2N, TCAF1, TCAF2, TCAIM, TCEA1, TCEA2, TCEA3, TCEAL4, TCEAL6, TCEANC, TCEANC2, TCERG1, TCF12, TCF20, TCF3, TCF4, TCF7, TCF7L2, TCFL5, TCIRG1, TCN2, TCOF1, TCP11, TCP11L2, TCP11X1, TCTN1, TCTN2, TCTN3, TDH, TDP1, TDP2, TDRD1, TDRD10, TDRD12, TDRD3, TDRD5, TDRD6, TDRD7, TDRD9, TDRKH, TDRP, TEAD1, TEAD2, TEAD4, TECPR1, TECPR2, TECR, TEDC1
TEDC2, TEF, TEFM, TEK, TENM1, TENM2, TENT2, TENT4A, TENT4B, TENT5A, TEP1, TEPSIN, TERB1, TERF1, TERF2, TERT, TES, TESC, TESK2, TESMIN, TESPA1, TET1, TET2, TET3, TEX10, TEX101, TEX11, TEX14, TEX2, TEX30, TEX35, TEX46, TEX9, TFAM, TFAP2A, TFAP2B, TFAP2C, TFCP2, TFDP1, TFDP2, TFE3, TFEB, TFEC, TFG, TFIP11, TFPI, TFPI2, TFPT, TFR2, TG
TGFA, TGFB1I1, TGFB2, TGFB3, TGFBR1, TGFBR2, TGFBR3, TGFBR3L, TGIF1, TGIF2, TGM1, TGM2, TGM5, TGM6, TGOLN2, TH, THADA, THAP1, THAP12, THAP3, THAP4, THAP5, THAP6, THBS1, THBS3, THEMIS, THEMIS2, THNSL2, THOC1, THOC2, THOC3, THOC6, THOP1, THPO, THRA, THRB, THSD1, THSD4, THTPA, THUMPD2, THYN1, TIA1, TIAL1, TIAM1, TIAM2, TICAM2, TICRR, TIE1, TIGD5, TIGD7
TIGIT, TIMD4, TIMELESS, TIMM17B, TIMM23B, TIMM50, TINAG, TINAGL1, TINF2, TIPRL, TIRAP, TJAP1, TJP1, TJP2, TJP3, TK2, TKFC, TKT, TKTL1, TLCD1, TLCD3A, TLCD5, TLE2, TLE3, TLE4, TLE5, TLE6, TLK1, TLK2, TLL1, TLN1, TLR3, TLR4, TLR6, TLR8, TLR9, TLX1, TM2D2, TM2D3, TM4SF19, TM6SF1, TM6SF2, TM7SF2, TM9SF1, TMBIM6, TMC2, TMC3, TMC4, TMC5, TMC6
TMC7, TMC8, TMCC1, TMCC2, TMCO1, TMCO3, TMCO4, TMCO5A, TMCO6, TMED3, TMED4, TMED5, TMED7, TMEFF1, TMEFF2, TMEM104, TMEM106A, TMEM106C, TMEM107, TMEM108, TMEM116, TMEM120A, TMEM121B, TMEM123, TMEM126A, TMEM126B, TMEM128, TMEM129, TMEM130, TMEM131L, TMEM132A, TMEM132B, TMEM132D, TMEM134, TMEM135, TMEM138, TMEM143, TMEM144, TMEM147, TMEM14B, TMEM150A, TMEM150C, TMEM151B, TMEM158, TMEM161A, TMEM161B, TMEM163, TMEM164, TMEM165, TMEM168
TMEM170A, TMEM171, TMEM174, TMEM175, TMEM176B, TMEM178A, TMEM179, TMEM18, TMEM182, TMEM183A, TMEM184C, TMEM19, TMEM191C, TMEM192, TMEM196, TMEM201, TMEM208, TMEM209, TMEM213, TMEM214, TMEM216, TMEM217, TMEM220, TMEM222, TMEM230, TMEM231, TMEM232, TMEM234, TMEM235, TMEM237, TMEM239, TMEM241, TMEM245, TMEM248, TMEM25, TMEM254, TMEM255A, TMEM259, TMEM26, TMEM260, TMEM268, TMEM270, TMEM272, TMEM273, TMEM30A, TMEM39A, TMEM39B, TMEM40, TMEM41B, TMEM44
TMEM52, TMEM52B, TMEM53, TMEM54, TMEM63B, TMEM64, TMEM68, TMEM70, TMEM71, TMEM72, TMEM87A, TMEM87B, TMEM8B, TMEM91, TMEM94, TMEM95, TMEM9B, TMF1, TMIGD1, TMIGD2, TMIGD3, TMLHE, TMOD1, TMOD2, TMOD4, TMPO, TMPPE, TMPRSS11A, TMPRSS13, TMPRSS2, TMPRSS3, TMPRSS4, TMPRSS6, TMPRSS7, TMTC1, TMTC3, TMTC4, TMUB2, TMX2, TMX3, TNC, TNFAIP1, TNFAIP8, TNFRSF10B, TNFRSF11A, TNFRSF12A, TNFRSF13B, TNFRSF13C, TNFRSF14, TNFRSF17
TNFRSF18, TNFRSF19, TNFRSF1A, TNFRSF1B, TNFRSF25, TNFRSF8, TNFSF10, TNFSF11, TNFSF12, TNFSF13, TNFSF13B, TNFSF14, TNFSF15, TNFSF4, TNIK, TNIP1, TNIP2, TNIP3, TNK1, TNK2, TNKS, TNKS1BP1, TNMD, TNNI2, TNNI3K, TNNT1, TNNT2, TNNT3, TNPO1, TNPO2, TNPO3, TNR, TNRC18, TNRC6A, TNRC6B, TNRC6C, TNS1, TNS2, TNS3, TNXB, TOB2, TOE1, TOGARAM1, TOGARAM2, TOLLIP, TOM1, TOM1L1, TOM1L2, TOMM40, TOMM40L
TOMM5, TOMT, TONSL, TOP1MT, TOP2A, TOP2B, TOP3A, TOP3B, TOP6BL, TOPORS, TOR1A, TOR1AIP1, TOR1AIP2, TOR2A, TOR3A, TOX2, TOX3, TOX4, TP53, TP53AIP1, TP53BP1, TP53BP2, TP53I3, TP53INP1, TP53TG3E, TP63, TP73, TPCN1, TPD52, TPD52L1, TPD52L2, TPD52L3, TPGS1, TPGS2, TPH1, TPH2, TPI1, TPK1, TPM1, TPM2, TPM3, TPM4, TPO, TPP1, TPR, TPRA1, TPRG1L, TPRKB, TPRN, TPRX1
TPSAB1, TPSD1, TPT1, TPTE, TPTE2, TPTE2P1, TPX2, TRA2A, TRA2B, TRABD, TRABD2A, TRADD, TRAF1, TRAF2, TRAF3, TRAF3IP1, TRAF3IP2, TRAF3IP3, TRAF4, TRAF5, TRAF7, TRAFD1, TRAK1, TRAK2, TRAM1, TRAP1, TRAPPC10, TRAPPC11, TRAPPC13, TRAPPC14, TRAPPC2, TRAPPC2L, TRAPPC3, TRAPPC3L, TRAPPC4, TRAPPC6A, TRAPPC6B, TRAPPC8, TRAPPC9, TRDMT1, TRDN, TREH, TREM1, TREM2, TREML1, TRERF1, TREX1, TREX2, TRIB1, TRIM10
TRIM11, TRIM13, TRIM14, TRIM15, TRIM16, TRIM16L, TRIM17, TRIM2, TRIM21, TRIM22, TRIM23, TRIM24, TRIM27, TRIM28, TRIM29, TRIM3, TRIM31, TRIM33, TRIM34, TRIM35, TRIM36, TRIM37, TRIM39, TRIM4, TRIM40, TRIM41, TRIM42, TRIM45, TRIM46, TRIM47, TRIM5, TRIM50, TRIM51, TRIM52, TRIM54, TRIM55, TRIM56, TRIM59, TRIM6, TRIM62, TRIM63, TRIM66, TRIM67, TRIM68, TRIM69, TRIM7, TRIM72, TRIM74, TRIM9, TRIML2
TRIO, TRIOBP, TRIP10, TRIP11, TRIP12, TRIP13, TRIP6, TRIT1, TRMT1, TRMT10B, TRMT11, TRMT112, TRMT13, TRMT1L, TRMT2A, TRMT2B, TRMT44, TRMT6, TRMT9B, TRMU, TRNAU1AP, TRNT1, TRO, TROAP, TRPC1, TRPC3, TRPC4, TRPC4AP, TRPC6, TRPC7, TRPM1, TRPM2, TRPM3, TRPM4, TRPM5, TRPM6, TRPM8, TRPS1, TRPT1, TRPV1, TRPV3, TRPV4, TRPV5, TRPV6, TRRAP, TRUB2, TSBP1, TSC1, TSC2, TSC22D1
TSC22D2, TSC22D3, TSC22D4, TSEN15, TSEN2, TSEN54, TSFM, TSG101, TSGA10, TSGA10IP, TSHB, TSHR, TSHZ1, TSHZ2, TSKS, TSLP, TSN, TSNARE1, TSNAXIP1, TSPAN12, TSPAN14, TSPAN16, TSPAN17, TSPAN2, TSPAN3, TSPAN32, TSPEAR, TSPO, TSPO2, TSPOAP1, TSPY1, TSSC4, TSSK4, TSTD1, TSTD2, TTBK1, TTBK2, TTC12, TTC13, TTC14, TTC16, TTC17, TTC21A, TTC21B, TTC22, TTC23, TTC23L, TTC29, TTC3, TTC31
TTC36, TTC39A, TTC39B, TTC39C, TTC41P, TTC6, TTC7A, TTC7B, TTC8, TTC9B, TTC9C, TTF2, TTK, TTLL1, TTLL10, TTLL11, TTLL13, TTLL3, TTLL5, TTLL6, TTLL7, TTLL8, TTLL9, TTMP, TTN, TTYH1, TTYH2, TTYH3, TUB, TUBA1A, TUBA1B, TUBA3C, TUBA4A, TUBA8, TUBAL3, TUBB3, TUBD1, TUBGCP2, TUBGCP3, TUBGCP4, TUBGCP5, TUBGCP6, TUFT1, TULP1, TULP3, TULP4, TUSC3, TUT4, TUT7, TVP23A
TVP23C, TWF1, TWNK, TWSG1, TXLNG, TXN, TXNDC11, TXNDC15, TXNDC2, TXNDC5, TXNDC8, TXNDC9, TXNIP, TXNRD1, TXNRD2, TYMP, TYMS, TYR, TYROBP, TYSND1, TYW1, TYW1B, TYW3, TYW5, U2AF1, U2AF1L4, U2AF2, U2SURP, UACA, UAP1, UAP1L1, UBA2, UBA3, UBA5, UBA6, UBAC1, UBAC2, UBALD1, UBAP1, UBAP2, UBAP2L, UBASH3A, UBE2A, UBE2C, UBE2D2, UBE2D3, UBE2E1, UBE2F, UBE2G2, UBE2H
UBE2J2, UBE2K, UBE2L3, UBE2L6, UBE2M, UBE2Q1, UBE2Q2, UBE2U, UBE2V1, UBE2W, UBE2Z, UBE3A, UBE3B, UBE3C, UBE4A, UBE4B, UBIAD1, UBN1, UBN2, UBOX5, UBP1, UBQLN1, UBQLN4, UBQLNL, UBR1, UBR2, UBR3, UBR4, UBR5, UBTF, UBXN1, UBXN11, UBXN2A, UBXN6, UBXN8, UCHL5, UCK1, UCK2, UCKL1, UCP3, UEVLD, UFD1, UFL1, UFM1, UGDH, UGGT1, UGGT2, UGP2, UGT1A1, UGT1A10
UGT1A3, UGT1A4, UGT1A5, UGT1A6, UGT1A7, UGT1A8, UGT1A9, UGT2A1, UGT2A2, UGT2B10, UGT2B28, UGT2B4, UGT3A1, UGT3A2, UHMK1, UHRF1, UHRF2, UIMC1, ULK3, UMOD, UMODL1, UMPS, UNC119, UNC13B, UNC13D, UNC45A, UNC45B, UNC5A, UNC5B, UNC5C, UNC5D, UNC79, UNC80, UNC93A, UNG, UNKL, UPF1, UPF3A, UPF3B, UPK1A, UPK3A, UPK3B, UPP1, UPP2, UPRT, UQCC1, UQCR10, UQCRB, URGCP, URI1
URM1, UROC1, USB1, USE1, USF1, USF2, USH1C, USH2A, USHBP1, USO1, USP10, USP13, USP14, USP15, USP16, USP19, USP2, USP21, USP22, USP25, USP28, USP3, USP31, USP32, USP33, USP34, USP35, USP37, USP38, USP39, USP4, USP40, USP42, USP43, USP45, USP46, USP47, USP48, USP49, USP5, USP50, USP54, USP6, USP6NL, USP7, USP8, USP9X, USP9Y, USPL1, UTP11
UTP14A, UTP15, UTP23, UTP4, UTS2, UTY, UVRAG, UVSSA, UXS1, UXT, VAC14, VAMP1, VAMP4, VAMP7, VANGL1, VAPA, VAPB, VARS1, VARS2, VASH1, VASH2, VAT1, VAV1, VAV2, VAV3, VAX1, VBP1, VCAM1, VCAN, VCF1, VCF2, VCL, VCPKMT, VCX3B, VDAC2, VDAC3, VDR, VEGFA, VEGFB, VEPH1, VEZT, VGLL2, VGLL3, VGLL4, VHL, VIL1, VILL, VIP, VIPAS39, VIPR1
VIPR2, VIRMA, VIT, VKORC1, VKORC1L1, VLDLR, VMA21, VMA22, VMO1, VMP1, VNN2, VOPP1, VPS13A, VPS13B, VPS13C, VPS13D, VPS16, VPS26A, VPS26C, VPS28, VPS29, VPS33B, VPS35L, VPS36, VPS37A, VPS39, VPS41, VPS45, VPS50, VPS51, VPS52, VPS53, VPS54, VPS72, VPS8, VPS9D1, VRK2, VRK3, VSIG1, VSIG10, VSIG10L, VSIG2, VSIG4, VSTM1, VSTM2A, VSTM2L, VSTM4, VSX1, VTA1, VTCN1
VTI1A, VTI1B, VWA1, VWA2, VWA3A, VWA3B, VWA5A, VWA5B1, VWA7, VWA8, VWC2L, VWCE, VWDE, VWF, VXN, WAC, WAPL, WARS1, WARS2, WASF2, WASF3, WASHC2A, WASHC2C, WASHC4, WBP1L, WBP2, WBP4, WDCP, WDFY3, WDFY4, WDHD1, WDPCP, WDR1, WDR13, WDR17, WDR19, WDR20, WDR25, WDR26, WDR27, WDR31, WDR33, WDR35, WDR37, WDR4, WDR41, WDR44, WDR45, WDR47, WDR48
WDR54, WDR55, WDR59, WDR62, WDR64, WDR7, WDR74, WDR77, WDR81, WDR86, WDR87, WDR88, WDR90, WDR91, WDR93, WDR97, WDSUB1, WDTC1, WEE1, WFDC10B, WFDC2, WFDC5, WFDC6, WHAMMP3, WHR1, WHRN, WIPF1, WIPF2, WIPI1, WIPI2, WIZ, WLS, WNK1, WNK2, WNK3, WNK4, WNT10B, WNT16, WNT2B, WNT3A, WNT4, WNT5A, WNT8A, WRNIP1, WSB1, WSB2, WSCD2, WT1, WTAP, WWC1
WWC2, WWC3, WWOX, WWP1, WWP2, XAF1, XAGE1B, XBP1, XG, XIRP1, XIRP2, XKR5, XKR6, XKRX, XNDC1N, XPC, XPNPEP1, XPNPEP3, XPO6, XPR1, XRCC4, XRCC6, XRN1, XRN2, XRRA1, XXYLT1, XYLB, XYLT2, YAE1, YAF2, YAP1, YBEY, YBX3, YDJC, YIF1B, YIPF1, YIPF5, YIPF6, YIPF7, YJEFN3, YKT6, YLPM1, YME1L1, YOD1, YPEL3, YTHDC1, YTHDF1, YTHDF2, YWHAE, YWHAH-AS1
YWHAZ, YY1AP1, ZACN, ZAN, ZAP70, ZBBX, ZBP1, ZBTB1, ZBTB10, ZBTB16, ZBTB17, ZBTB18, ZBTB20, ZBTB21, ZBTB24, ZBTB37, ZBTB40, ZBTB41, ZBTB44, ZBTB47, ZBTB49, ZBTB7B, ZBTB8A, ZBTB8B, ZBTB8OS, ZC2HC1C, ZC3H12B, ZC3H12C, ZC3H12D, ZC3H13, ZC3H14, ZC3H15, ZC3H3, ZC3H7A, ZC3HAV1, ZC3HAV1L, ZC3HC1, ZC4H2, ZCCHC10, ZCCHC14, ZCCHC17, ZCCHC2, ZCCHC3, ZCCHC4, ZCCHC7, ZCCHC8, ZCWPW1, ZDHHC11, ZDHHC12, ZDHHC13
ZDHHC14, ZDHHC15, ZDHHC16, ZDHHC17, ZDHHC18, ZDHHC19, ZDHHC20, ZDHHC3, ZDHHC5, ZDHHC6, ZDHHC7, ZDHHC8, ZEB1, ZEB2, ZFAND1, ZFAND2B, ZFAND6, ZFAT, ZFC3H1, ZFHX2, ZFHX3, ZFHX4, ZFP1, ZFP28, ZFP37, ZFP57, ZFP62, ZFP64, ZFP69B, ZFP90, ZFP91, ZFPM2, ZFR2, ZFTRAF1, ZFX, ZFY, ZFYVE1, ZFYVE16, ZFYVE19, ZFYVE21, ZFYVE26, ZFYVE27, ZFYVE28, ZFYVE9, ZGLP1, ZGPAT, ZGRF1, ZHX1, ZHX1-C8orf76, ZHX3
ZIC3, ZIC4, ZIK1, ZKSCAN2, ZKSCAN3, ZKSCAN7, ZKSCAN8, ZMAT1, ZMAT3, ZMAT4, ZMIZ1, ZMIZ2, ZMYM2, ZMYM3, ZMYM4, ZMYM5, ZMYM6, ZMYND10, ZMYND11, ZMYND15, ZMYND8, ZNF101, ZNF106, ZNF112, ZNF114, ZNF12, ZNF124, ZNF131, ZNF132, ZNF133, ZNF134, ZNF135, ZNF138, ZNF140, ZNF143, ZNF148, ZNF155, ZNF160, ZNF17, ZNF174, ZNF177, ZNF18, ZNF180, ZNF181, ZNF182, ZNF185, ZNF189, ZNF19, ZNF195, ZNF197
ZNF2, ZNF200, ZNF202, ZNF207, ZNF208, ZNF211, ZNF213, ZNF215, ZNF222, ZNF226, ZNF227, ZNF229, ZNF23, ZNF232, ZNF235, ZNF236, ZNF24, ZNF248, ZNF25, ZNF250, ZNF253, ZNF254, ZNF256, ZNF257, ZNF268, ZNF273, ZNF274, ZNF275, ZNF276, ZNF28, ZNF280D, ZNF281, ZNF282, ZNF285, ZNF286A, ZNF292, ZNF3, ZNF30, ZNF300, ZNF302, ZNF317, ZNF318, ZNF324B, ZNF326, ZNF333, ZNF335, ZNF337, ZNF33A, ZNF341, ZNF343
ZNF346, ZNF347, ZNF365, ZNF367, ZNF382, ZNF384, ZNF385A, ZNF385B, ZNF385C, ZNF394, ZNF396, ZNF397, ZNF398, ZNF407, ZNF41, ZNF410, ZNF414, ZNF415, ZNF417, ZNF419, ZNF420, ZNF423, ZNF43, ZNF433, ZNF438, ZNF44, ZNF441, ZNF442, ZNF444, ZNF446, ZNF449, ZNF451, ZNF460, ZNF461, ZNF462, ZNF468, ZNF470, ZNF471, ZNF480, ZNF483, ZNF484, ZNF485, ZNF488, ZNF493, ZNF496, ZNF500, ZNF501, ZNF503, ZNF506, ZNF507
ZNF511, ZNF512, ZNF513, ZNF518A, ZNF527, ZNF528, ZNF534, ZNF540, ZNF541, ZNF542P, ZNF547, ZNF548, ZNF549, ZNF550, ZNF551, ZNF555, ZNF557, ZNF558, ZNF559, ZNF561, ZNF561-AS1, ZNF562, ZNF563, ZNF565, ZNF566, ZNF567, ZNF568, ZNF569, ZNF570, ZNF573, ZNF574, ZNF577, ZNF585A, ZNF586, ZNF587, ZNF589, ZNF596, ZNF598, ZNF599, ZNF605, ZNF607, ZNF608, ZNF609, ZNF610, ZNF611, ZNF613, ZNF614, ZNF615, ZNF618, ZNF619
ZNF620, ZNF621, ZNF623, ZNF624, ZNF625, ZNF626, ZNF630, ZNF638, ZNF641, ZNF644, ZNF646, ZNF655, ZNF658, ZNF662, ZNF668, ZNF669, ZNF674, ZNF680, ZNF681, ZNF682, ZNF683, ZNF687, ZNF688, ZNF69, ZNF691, ZNF692, ZNF695, ZNF7, ZNF701, ZNF711, ZNF714, ZNF718, ZNF721, ZNF726, ZNF738, ZNF74, ZNF746, ZNF747, ZNF75D, ZNF76, ZNF763, ZNF764, ZNF765, ZNF767P, ZNF772, ZNF773, ZNF778, ZNF780A, ZNF781, ZNF783
ZNF785, ZNF786, ZNF788P, ZNF789, ZNF791, ZNF793, ZNF799, ZNF805, ZNF808, ZNF821, ZNF823, ZNF827, ZNF829, ZNF83, ZNF839, ZNF841, ZNF846, ZNF85, ZNF862, ZNF875, ZNF880, ZNF91, ZNF92, ZNF93, ZNFX1, ZNG1A, ZNG1C, ZNG1E, ZNHIT3, ZNHIT6, ZNRF1, ZNRF3, ZP2, ZP3, ZPBP, ZPBP2, ZPLD1, ZRANB2, ZRANB3, ZSCAN1, ZSCAN10, ZSCAN12, ZSCAN18, ZSCAN2, ZSCAN20, ZSCAN25, ZSCAN26, ZSCAN29, ZSCAN30, ZSCAN31
ZSCAN32, ZSCAN5A, ZSCAN9, ZSWIM8, ZSWIM9, ZUP1, ZW10, ZWILCH, ZWINT, ZXDC, ZYG11A, ZYG11B, ZYX, ZZEF1, ZZZ3

Category: Alternative splicing (part 3 of 3)